N(alpha)-formyl-L-methionyl-L-leucyl-L-phenylalanine(out) + 2 H(+)(out) = N(alpha)-formyl-L-methionyl-L-leucyl-L-phenylalanine(in) + 2 H(+)(in)
Rhea reaction RHEA:75399

Left side:
- N(alpha)-formyl-L-methionyl-L-leucyl-L-phenylalanine [N-formyl-L-methionyl-L-leucyl-L-phenylalaninate] (outside): CHEBI:194314; formula C21H30N3O5S, charge -1; SMILES CSCC[C@H](NC=O)C(=O)N[C@@H](CC(C)C)C(=O)N[C@@H](Cc1ccccc1)C(=O)[O-]
- 2 x H(+) [hydron] (outside): CHEBI:15378; formula H, charge 1; SMILES [H+]
Right side:
- N(alpha)-formyl-L-methionyl-L-leucyl-L-phenylalanine [N-formyl-L-methionyl-L-leucyl-L-phenylalaninate] (inside): CHEBI:194314; formula C21H30N3O5S, charge -1; SMILES CSCC[C@H](NC=O)C(=O)N[C@@H](CC(C)C)C(=O)N[C@@H](Cc1ccccc1)C(=O)[O-]
- 2 x H(+) [hydron] (inside): CHEBI:15378; formula H, charge 1; SMILES [H+]
Reaction SMILES (left to right): [H]C(=O)N[C@@H](CCSC)C(=O)N[C@@H](CC(C)C)C(=O)N[C@@H](CC1=CC=CC=C1)C(=O)[O-].[H+].[H+]>>[H]C(=O)N[C@@H](CCSC)C(=O)N[C@@H](CC(C)C)C(=O)N[C@@H](CC1=CC=CC=C1)C(=O)[O-].[H+].[H+]
Status: approved, transport across a membrane, chemically balanced.

Enzymes curated in Swiss-Prot (5 proteins, 5 organisms):
- Homo sapiens (Human): SLC15A1, Solute carrier family 15 member 1 (P46059; experimental; PMID:9835627)
- Canis lupus familiaris (Dog) (Canis familiaris): SLC15A1, Solute carrier family 15 member 1 (Q8WMX5; by similarity)
- Mus musculus (Mouse): Slc15a1, Solute carrier family 15 member 1 (Q9JIP7; by similarity)
- Oryctolagus cuniculus (Rabbit): SLC15A1, Solute carrier family 15 member 1 (P36836; by similarity)
- Rattus norvegicus (Rat): Slc15a1, Solute carrier family 15 member 1 (P51574; by similarity)

Literature: PMID:9835627
